RAF1
Organism: Homo sapiens

Complexes listed under this subunit:
RAF1 x2 [PDB; PDB:3omv]
RAF1-CNK1 complex, RAS stimulated: RAF1, CNKSR1 [CORUM, Compleat; PMID 15845549]